MNXR196061: reaction in the MetaNetX namespace

Reaction: Cyanidin 5-O-glucoside = cyanidin 3,5-di-O-beta-D-glucoside
Not balanced or not checked.
Compounds:
- Cyanidin 5-O-glucoside (MNXM1370293; chebi:80434), C21H21O11, charge 1, SMILES OC[C@H]1O[C@@H](OC2=C3C=C(O)C(C4=CC(O)=C(O)C=C4)=[O+]C3=CC(O)=C2)[C@H](O)[C@@H](O)[C@@H]1O
- cyanidin 3,5-di-O-beta-D-glucoside (MNXM1371151; chebi:71511), C27H30O16, charge 0, SMILES [O-]C1=CC2=[O+]C(C3=CC(O)=C(O)C=C3)=C(O[C@@H]3O[C@H](CO)[C@@H](O)[C@H](O)[C@H]3O)C=C2C(O[C@@H]2O[C@H](CO)[C@@H](O)[C@H](O)[C@H]2O)=C1
EC numbers: 2.4.1.-

The same reaction in each source database:
- KEGG R07909: Cyanidin 5-O-glucoside <=> Cyanidin 3,5-O-diglucoside
